Malonyl-CoA biosynthesis in Acidiphilium cryptum (strain JF-5)

Class: Lipid metabolism

Sub-pathway: malonyl-CoA from acetyl-CoA
Step 1 of 1: Acetyl-coenzyme A carboxylase carboxyl transferase subunit alpha, gene accA (Acry_2189), UniProt A5G0K5, EC 2.1.3.15
  N(6)-carboxybiotinyl-L-lysyl-[protein] + acetyl-CoA = N(6)-biotinyl-L-lysyl-[protein] + malonyl-CoA [RHEA:54728]
  Location: Cytoplasm
  Function: Component of the acetyl coenzyme A carboxylase (ACC) complex. First, biotin carboxylase catalyzes the carboxylation of biotin on its carrier protein (BCCP) and then the CO(2) group is transferred by the carboxyltransferase to acetyl-CoA to form malonyl-CoA.
  Evidence for the pathway: by sequence model
